Reactions with no subsystem in Mesomycoplasma hyopneumoniae
Subsystem of Kamminga2017 - Metabolic model of Mycoplasma hyopneumoniae growth (BioModels MODEL1704250001), a genome-scale metabolic model of Mesomycoplasma hyopneumoniae. It holds 188 reactions and 106 genes.

1. RXN0-1061 (RXN01061)
   H2O + ATP ⇌ ADP + H+ + phosphate  (cytoplasm)

2. 3.6.5.3-RXN (A3.6.5.3RXN)
   H2O + GTP → H+ + phosphate + GDP  (cytoplasm)
   Genes: G18KM-1152

3. DUTP-PYROP-RXN (DUTPPYROPRXN)
   H2O + dUTP → H+ + diphosphate + dUMP  (cytoplasm)
   Genes: G18KM-1142

4. RXN-14143 (RXN14143)
   H2O + dUMP → phosphate + 2'-deoxyuridine  (cytoplasm)
   Genes: G18KM-806

5. DURIDKI-RXN (DURIDKIRXN)
   ATP + 2'-deoxyuridine → ADP + H+ + dUMP  (cytoplasm)
   Genes: G18KM-784

6. URA-PHOSPH-RXN (URAPHOSPHRXN)
   phosphate + 2'-deoxyuridine ⇌ uracil + 2'-deoxy-alpha-D-ribose 1-phosphate  (cytoplasm)
   Genes: G18KM-1157

7. DEOXYGUANPHOSPHOR-RXN (DEOXYGUANPHOSPHORRXN)
   phosphate + 2'-deoxyguanosine ⇌ 2'-deoxy-alpha-D-ribose 1-phosphate + guanine  (cytoplasm)
   Genes: G18KM-1156

8. DEOXYADENPHOSPHOR-RXN (DEOXYADENPHOSPHORRXN)
   phosphate + 2'-deoxyadenosine ⇌ 2'-deoxy-alpha-D-ribose 1-phosphate + adenine  (cytoplasm)
   Genes: G18KM-1156

9. ADENPHOSPHOR-RXN (ADENPHOSPHORRXN)
   adenosine + phosphate ⇌ alpha-D-ribose-1-phosphate + adenine  (cytoplasm)
   Genes: G18KM-1156

10. ADENPRIBOSYLTRAN-RXN (ADENPRIBOSYLTRANRXN)
   diphosphate + AMP ⇌ 5-phospho-alpha-D-ribose 1-diphosphate + adenine  (cytoplasm)
   Genes: G18KM-1124

11. RXN18KM-18 (RXN18KM18)
   H2O + 5-phospho-alpha-D-ribose 1-diphosphate + ATP + nicotinate → ADP + phosphate + diphosphate + beta-nicotinate D-ribonucleotide  (cytoplasm)
   Genes: G18KM-1167

12. NICONUCADENYLYLTRAN-RXN (NICONUCADENYLYLTRANRXN)
   H+ + ATP + beta-nicotinate D-ribonucleotide ⇌ diphosphate + nicotinate adenine dinucleotide  (cytoplasm)
   Genes: G18KM-1232

13. NAD-SYNTH-NH3-RXN (NADSYNTHNH3RXN)
   ammonia + ATP + nicotinate adenine dinucleotide → diphosphate + NAD+ + AMP  (cytoplasm)
   Genes: G18KM-1229

14. URACIL-PRIBOSYLTRANS-RXN (URACILPRIBOSYLTRANSRXN)
   UMP + diphosphate ⇌ 5-phospho-alpha-D-ribose 1-diphosphate + uracil  (cytoplasm)
   Genes: G18KM-707

15. GUANPRIBOSYLTRAN-RXN (GUANPRIBOSYLTRANRXN)
   diphosphate + GMP ⇌ 5-phospho-alpha-D-ribose 1-diphosphate + guanine  (cytoplasm)
   Genes: G18KM-980

16. RXN0-5199 (RXN05199)
   phosphate + guanosine ⇌ alpha-D-ribose-1-phosphate + guanine  (cytoplasm)
   Genes: G18KM-1156

17. URPHOS-RXN (URPHOSRXN)
   uridine + phosphate ⇌ uracil + alpha-D-ribose-1-phosphate  (cytoplasm)
   Genes: G18KM-1157

18. PPENTOMUT-RXN (PPENTOMUTRXN)
   alpha-D-ribose-1-phosphate ⇌ D-ribose 5-phosphate  (cytoplasm)
   Genes: G18KM-1080

19. 1TRANSKETO-RXN (A1TRANSKETORXN)
   D-glyceraldehyde 3-phosphate + D-sedoheptulose 7-phosphate ⇌ D-xylulose 5-phosphate + D-ribose 5-phosphate  (cytoplasm)
   Genes: G18KM-1188

20. RIB5PISOM-RXN (RIB5PISOMRXN)
   D-ribose 5-phosphate ⇌ D-ribulose 5-phosphate  (cytoplasm)
   Genes: G18KM-750

21. RIBULP3EPIM-RXN (RIBULP3EPIMRXN)
   D-ribulose 5-phosphate ⇌ D-xylulose 5-phosphate  (cytoplasm)
   Genes: (G18KM-1090) or (G18KM-739)

22. 2TRANSKETO-RXN (A2TRANSKETORXN)
   D-xylulose 5-phosphate + D-erythrose 4-phosphate ⇌ D-glyceraldehyde 3-phosphate + D-fructose 6-phosphate  (cytoplasm)
   Genes: G18KM-1188

23. TRANSALDOL-RXN (TRANSALDOLRXN)
   D-glyceraldehyde 3-phosphate + D-sedoheptulose 7-phosphate ⇌ D-erythrose 4-phosphate + D-fructose 6-phosphate  (cytoplasm)

24. MANNPDEHYDROG-RXN (MANNPDEHYDROGRXN)
   mannitol-1-phosphate + NAD+ ⇌ H+ + NADH + D-fructose 6-phosphate  (cytoplasm)
   Genes: G18KM-730

25. RXN-13720 (RXN13720)
   D-glucose-6-phosphate ⇌ D-fructose 6-phosphate  (cytoplasm)
   Genes: G18KM-712

26. 6PFRUCTPHOS-RXN (A6PFRUCTPHOSRXN)
   ATP + D-fructose 6-phosphate → ADP + H+ + fructose-1,6-bisphosphate  (cytoplasm)
   Genes: G18KM-1127

27. F16ALDOLASE-RXN (F16ALDOLASERXN)
   fructose-1,6-bisphosphate ⇌ dihydroxyacetone phosphate + D-glyceraldehyde 3-phosphate  (cytoplasm)
   Genes: (G18KM-745) or (G18KM-864)

28. GLYCEROL-3-PHOSPHATE-OXIDASE-RXN (GLYCEROL3PHOSPHATEOXIDASERXN)
   sn-glycerol-3-phosphate + oxygen ⇌ hydrogen peroxide + dihydroxyacetone phosphate  (cytoplasm)
   Genes: G18KM-762

29. TRIOSEPISOMERIZATION-RXN (TRIOSEPISOMERIZATIONRXN)
   D-glyceraldehyde 3-phosphate ⇌ dihydroxyacetone phosphate  (cytoplasm)
   Genes: G18KM-1135

30. GAPOXNPHOSPHN-RXN (GAPOXNPHOSPHNRXN)
   phosphate + D-glyceraldehyde 3-phosphate + NAD+ ⇌ 1,3-bisphospho-D-glycerate + H+ + NADH  (cytoplasm)
   Genes: G18KM-886

31. PHOSPHOGLYCERATE-KINASE-GTP-RXN (PHOSPHOGLYCERATEKINASEGTPRXN)
   GTP + 3-phospho-D-glycerate ⇌ 1,3-bisphospho-D-glycerate + GDP  (cytoplasm)
   Genes: G18KM-1246

32. RXN18KM-13 (RXN18KM13)
   dATP + 3-phospho-D-glycerate ⇌ 1,3-bisphospho-D-glycerate + dADP  (cytoplasm)
   Genes: G18KM-1246

33. RXN-14192 (RXN14192)
   phosphoenolpyruvate + H+ + dADP → dATP + pyruvate  (cytoplasm)
   Genes: G18KM-1114

34. DNA_synthesis
   140 H2O + 71.2 dTTP + 71.2 dATP + 140 ATP + 28.8 dGTP + 28.8 dCTP → 140 ADP + 140 H+ + 140 phosphate + 200 diphosphate + DNA  (cytoplasm)

35. DNA_synthesis_gram
   0.0158491 DNA ⇌ DNA_g  (cytoplasm)

36. Biomass_synthesis
   11.53 H2O + 11.53 ATP + 0.62 PROT_g + 0.001 ACP_g + 0.05 DNA_g + 0.065 RNA_g + 0.2 LIPIDS + 0.015 AAbiomass_g → 11.53 ADP + 11.53 H+ + 11.53 phosphate + BIOMASS_g  (cytoplasm)

37. L-LACTATE-DEHYDROGENASE-RXN (LLACTATEDEHYDROGENASERXN)
   (S)-lactate + NAD+ ⇌ H+ + NADH + pyruvate  (cytoplasm)
   Genes: G18KM-1104

38. RXN0-1134 (RXN01134)
   a [pyruvate dehydrogenase E2 protein] N6-lipoyl-L-lysine + H+ + pyruvate → a [pyruvate dehydrogenase E2 protein] N6-S-acetyldihydrolipoyl-L-lysine + CO2  (cytoplasm)
   Genes: G18KM-1122 and G18KM-1123

39. RXN0-1133 (RXN01133)
   a [pyruvate dehydrogenase E2 protein] N6-dihydrolipoyl-L-lysine + acetyl-CoA ⇌ CoA + a [pyruvate dehydrogenase E2 protein] N6-S-acetyldihydrolipoyl-L-lysine  (cytoplasm)
   Genes: G18KM-1261

40. RXN18KM-15 (RXN18KM15)
   dGTP + 3-phospho-D-glycerate ⇌ 1,3-bisphospho-D-glycerate + dGDP  (cytoplasm)
   Genes: G18KM-1246

41. RXN-14207 (RXN14207)
   phosphoenolpyruvate + H+ + dGDP → dGTP + pyruvate  (cytoplasm)
   Genes: G18KM-1114

42. PHOSGLYPHOS-RXN (PHOSGLYPHOSRXN)
   ATP + 3-phospho-D-glycerate ⇌ 1,3-bisphospho-D-glycerate + ADP  (cytoplasm)
   Genes: G18KM-1246

43. MANNPISOM-RXN (MANNPISOMRXN)
   alpha-D-mannose-6-phosphate ⇌ D-fructose 6-phosphate  (cytoplasm)
   Genes: G18KM-1250

44. RIBULPEPIM-RXN (RIBULPEPIMRXN)
   L-ribulose-5-phosphate ⇌ D-xylulose 5-phosphate  (cytoplasm)
   Genes: G18KM-1196

45. PRPPSYN-RXN (PRPPSYNRXN)
   ATP + D-ribose 5-phosphate → 5-phospho-alpha-D-ribose 1-diphosphate + H+ + AMP  (cytoplasm)
   Genes: G18KM-828

46. THYM-PHOSPH-RXN (THYMPHOSPHRXN)
   thymidine + phosphate ⇌ thymine + 2'-deoxy-alpha-D-ribose 1-phosphate  (cytoplasm)
   Genes: G18KM-1157

47. D-PPENTOMUT-RXN (DPPENTOMUTRXN)
   2'-deoxy-alpha-D-ribose 1-phosphate ⇌ 2-deoxy-D-ribose-5-phosphate  (cytoplasm)
   Genes: G18KM-1080

48. DEOXYRIBOSE-P-ALD-RXN (DEOXYRIBOSEPALDRXN)
   2-deoxy-D-ribose-5-phosphate → acetaldehyde + D-glyceraldehyde 3-phosphate  (cytoplasm)
   Genes: G18KM-708

49. MYO-INOSITOL-2-DEHYDROGENASE-RXN (MYOINOSITOL2DEHYDROGENASERXN)
   myo-inositol + NAD+ → H+ + 2,4,6/3,5-pentahydroxycyclohexanone + NADH  (cytoplasm)
   Genes: G18KM-1013

50. MYO-INOSOSE-2-DEHYDRATASE-RXN (MYOINOSOSE2DEHYDRATASERXN)
   2,4,6/3,5-pentahydroxycyclohexanone → H2O + 5-deoxy-D-glucuronate  (cytoplasm)
   Genes: G18KM-1011

51. RXN-14150 (RXN14150)
   5-dehydro-2-deoxy-D-gluconate ⇌ 5-deoxy-D-glucuronate  (cytoplasm)
   Genes: G18KM-1014

52. RXN0-5375 (RXN05375)
   2 H+ + methyl red + 2 NADH ⇌ anthranilate + N,N'-dimethyl-p-phenylenediamine + 2 NAD+  (cytoplasm)
   Genes: G18KM-1210

53. N-ACETYLGLUCOSAMINE-KINASE-RXN (NACETYLGLUCOSAMINEKINASERXN)
   ATP + N-acetyl-beta-D-glucosamine → ADP + H+ + N-acetyl-D-glucosamine-6-phosphate  (cytoplasm)

54. NAG6PDEACET-RXN (NAG6PDEACETRXN)
   H2O + N-acetyl-D-glucosamine-6-phosphate → acetate + D-glucosamine-6-phosphate  (cytoplasm)
   Genes: G18KM-744

55. ACETATEKIN-RXN (ACETATEKINRXN)
   acetate + ATP ⇌ ADP + acetylphosphate  (cytoplasm)
   Genes: G18KM-1263

56. PHOSACETYLTRANS-RXN (PHOSACETYLTRANSRXN)
   acetyl-CoA + phosphate ⇌ CoA + acetylphosphate  (cytoplasm)
   Genes: G18KM-1264

57. GLUCOSAMINE-6-P-DEAMIN-RXN (GLUCOSAMINE6PDEAMINRXN)
   H2O + D-glucosamine-6-phosphate → ammonia + H+ + D-fructose 6-phosphate  (cytoplasm)
   Genes: G18KM-747

58. GTP-CYCLOHYDRO-I-RXN (GTPCYCLOHYDROIRXN)
   H2O + GTP ⇌ H+ + 7,8-dihydroneopterin triphosphate + formate  (cytoplasm)
   Genes: G18KM-914

59. R503-RXN (R503RXN)
   H2O + 3D-(3,5/4)-trihydroxycyclohexane-1,2-dione → H+ + 5-dehydro-2-deoxy-D-gluconate  (cytoplasm)
   Genes: G18KM-1012

60. 5-DEHYDRO-2-DEOXYGLUCONOKINASE-RXN (A5DEHYDRO2DEOXYGLUCONOKINASERXN)
   ATP + 5-dehydro-2-deoxy-D-gluconate → ADP + H+ + 5-dehydro-2-deoxy-D-gluconate 6-phosphate  (cytoplasm)
   Genes: G18KM-1015

61. 4.1.2.29-RXN (A4.1.2.29RXN)
   5-dehydro-2-deoxy-D-gluconate 6-phosphate → dihydroxyacetone phosphate + malonate semialdehyde  (cytoplasm)
   Genes: G18KM-864

62. RXN-2902 (RXN2902)
   CoA + NAD+ + malonate semialdehyde → acetyl-CoA + NADH + CO2  (cytoplasm)
   Genes: G18KM-1015

63. RXN0-5305 (RXN05305)
   beta-D-ribofuranose ⇌ D-ribose  (cytoplasm)

64. LACTOSE-6-PHOSPHATE-ISOMERASE-RXN (LACTOSE6PHOSPHATEISOMERASERXN)
   D-galactose 6-phosphate ⇌ tagatose-6-phosphate  (cytoplasm)
   Genes: G18KM-750

65. RXN-11811 (RXN11811)
   ammonia + H+ ⇌ ammonium  (cytoplasm)

66. RXN-12149 (RXN12149)
   L-rhamnose ⇌ L-rhamnofuranose  (cytoplasm)

67. RXN-12440 (RXN12440)
   hydrogen peroxide + H+ → 2 H2O + L-ascorbate + L-dehydro-ascorbate  (cytoplasm)

68. RXN-10981 (RXN10981)
   an oxidized electron acceptor + 2 H+ + L-ascorbate → monodehydroascorbate + a reduced electron acceptor  (cytoplasm)

69. RXN-3523 (RXN3523)
   2 monodehydroascorbate → H+ + L-ascorbate + L-dehydro-ascorbate  (cytoplasm)

70. RXN-12862 (RXN12862)
   H2O + L-dehydro-ascorbate → dehydroascorbate (bicyclic form)  (cytoplasm)

71. RXN-12863 (RXN12863)
   hydrogen peroxide + dehydroascorbate (bicyclic form) → 3 H+ + oxalate + L-threonate  (cytoplasm)

72. RXN-12869 (RXN12869)
   dehydroascorbate (bicyclic form) → 3 H+ + cyclic-2,3-O-oxalyl-L-threonate  (cytoplasm)

73. RXN-12872 (RXN12872)
   cyclic-2,3-O-oxalyl-L-threonate → cyclic- 3,4-O-oxalyl-L-threonate  (cytoplasm)

74. RXN-12861 (RXN12861)
   dehydroascorbate (bicyclic form) → 2,3-dioxo-L-gulonate + H+  (cytoplasm)

75. RXN-12870 (RXN12870)
   2,3-dioxo-L-gulonate → 2-carboxy-L-xylonolactone  (cytoplasm)

76. RXN-12871 (RXN12871)
   H2O + 2-carboxy-L-xylonolactone → H+ + 2-carboxy-L-threo-pentonate  (cytoplasm)

77. RXN-12754 (RXN12754)
   H2O + NADH → (R)-NADHX  (cytoplasm)

78. RXN-12753 (RXN12753)
   H2O + NADH → (S)-NADHX  (cytoplasm)

79. NADHDEHYDROGENASERXN
   2 H+ + 2 NADH + oxygen ⇌ 2 H2O + 2 NAD+  (cytoplasm)
   Genes: G18KM-1158

80. 1.2.1.27-RXN (A1.2.1.27RXN)
   H2O + CoA + methylmalonate semialdehyde + NAD+ ⇌ H+ + propanoyl-CoA + NADH + bicarbonate  (cytoplasm)
   Genes: G18KM-1016

81. carbonate_co2
   H+ + bicarbonate ⇌ H2CO3  (cytoplasm)

82. 5.3.1.17-RXN (A5.3.1.17RXN)
   (4S,5R)-4,5-dihydroxy-2,6-dioxohexanoate ⇌ 3-deoxy-D-glycero-2,5-hexodiulosonate  (cytoplasm)
   Genes: G18KM-1014

83. RXN-8654 (RXN8654)
   H+ + ATP + (R)-lipoate → lipoyl-adenylate + diphosphate  (cytoplasm)
   Genes: (G18KM-1302) or (G18KM-988)

84. RIBOFLAVINKIN-RXN (RIBOFLAVINKINRXN)
   riboflavin + ATP → FMN + ADP + H+  (cytoplasm)
   Genes: G18KM-964

85. FADSYN-RXN (FADSYNRXN)
   FMN + H+ + ATP → diphosphate + FAD  (cytoplasm)
   Genes: G18KM-964

86. ETHANOLAMINE-KINASE-RXN (ETHANOLAMINEKINASERXN)
   ATP + ethanolamine ⇌ phosphoryl-ethanolamine + ADP + H+  (cytoplasm)
   Genes: (G18KM-752) or (G18KM-892)

87. AMP-DEPHOSPHORYLATION-RXN (AMPDEPHOSPHORYLATIONRXN)
   H2O + AMP → adenosine + phosphate  (cytoplasm)
   Genes: G18KM-806

88. RXN-14026 (RXN14026)
   H2O + CMP → phosphate + cytidine  (cytoplasm)
   Genes: G18KM-806

89. CYTIDEAM2-RXN (CYTIDEAM2RXN)
   H2O + cytidine → uridine + ammonia  (cytoplasm)
   Genes: G18KM-1084

90. RXN0-5214 (RXN05214)
   H2O + L-ascorbate-6-phosphate ⇌ 3-keto-L-gulonate 6-phosphate  (cytoplasm)
   Genes: G18KM-1370

91. RXN0-705 (RXN0705)
   H+ + 3-keto-L-gulonate 6-phosphate → CO2 + L-xylulose-5-phosphate  (cytoplasm)
   Genes: G18KM-1198

92. LXULRU5P-RXN (LXULRU5PRXN)
   L-ribulose-5-phosphate ⇌ L-xylulose-5-phosphate  (cytoplasm)
   Genes: G18KM-1197

93. 3.1.4.2-RXN (A3.1.4.2RXN)
   H2O + L-1-glycero-3-phosphocholine → sn-glycerol-3-phosphate + H+ + choline  (cytoplasm)
   Genes: G18KM-1296

94. CHOLINE-KINASE-RXN (CHOLINEKINASERXN)
   ATP + choline → ADP + phosphocholine + H+  (cytoplasm)
   Genes: (G18KM-752) or (G18KM-892)

95. 2.7.7.15-RXN (A2.7.7.15RXN)
   CTP + phosphocholine + H+ → CDP-choline + diphosphate  (cytoplasm)
   Genes: G18KM-1232

96. RXN-1381 (RXN1381)
   sn-glycerol-3-phosphate + a long-chain acyl-CoA → a 1-acyl-sn-glycerol-3-phosphate + CoA  (cytoplasm)

97. RXN-1623 (RXN1623)
   a 1-acyl-sn-glycerol-3-phosphate + a long-chain acyl-CoA → a 1,2-diacyl-sn-glycerol-3-phosphate + CoA  (cytoplasm)
   Genes: G18KM-807

98. CDPDIGLYSYN-RXN (CDPDIGLYSYNRXN)
   CTP + a 1,2-diacyl-sn-glycerol-3-phosphate + H+ → a CDP-diacylglycerol + diphosphate  (cytoplasm)

99. RXN-8141 (RXN8141)
   an L-1-phosphatidyl-glycerol + a CDP-diacylglycerol ⇌ CMP + a cardiolipin + H+  (cytoplasm)
   Genes: G18KM-890

100. CARDIOLIPIN_synthesis_gram
   0.74195 a cardiolipin ⇌ CARDIOLIPIN_g  (cytoplasm)

101. LIPID_synthesis
   0.47 PHOSPHATIDYL + 0.03 LPHOSPHATIDATE_g + 0.5 CARDIOLIPIN_g → LIPIDS  (cytoplasm)

102. PHOSPHAGLYPSYN-RXN (PHOSPHAGLYPSYNRXN)
   sn-glycerol-3-phosphate + a CDP-diacylglycerol → CMP + an L-1-phosphatidylglycerol-phosphate + H+  (cytoplasm)
   Genes: G18KM-961

103. PGPPHOSPHA-RXN (PGPPHOSPHARXN)
   H2O + an L-1-phosphatidylglycerol-phosphate → an L-1-phosphatidyl-glycerol + phosphate  (cytoplasm)

104. LPHOSPHATIDATE_synthesis_gram
   1.38901 a 1,2-diacyl-sn-glycerol-3-phosphate ⇌ LPHOSPHATIDATE_g  (cytoplasm)

105. RXN-11832 (RXN11832)
   CMP + ATP ⇌ ADP + CDP  (cytoplasm)
   Genes: G18KM-923

106. RXN18KM-6 (RXN18KM6)
   phosphoenolpyruvate + H+ + CDP → CTP + pyruvate  (cytoplasm)
   Genes: G18KM-1114

107. CTPSYN-RXN (CTPSYNRXN)
   H2O + L-glutamine + ATP + UTP ⇌ CTP + L-glutamate + ADP + 2 H+ + phosphate  (cytoplasm)
   Genes: G18KM-962

108. RNA_synthesis
   40 H2O + 18 CTP + 69 ATP + 28 GTP + 25 UTP → 40 ADP + 40 H+ + 40 phosphate + 100 diphosphate + RNA  (cytoplasm)

109. RNA_synthesis_gram
   0.0299816 RNA ⇌ RNA_g  (cytoplasm)

110. RNA_degradation
   100 H2O + RNA → 18 CMP + 100 H+ + 25 UMP + 29 AMP + 28 GMP  (cytoplasm)

111. RXN-7609 (RXN7609)
   H2O + GMP → phosphate + guanosine  (cytoplasm)
   Genes: G18KM-806

112. GUANYL-KIN-RXN (GUANYLKINRXN)
   ATP + GMP → ADP + GDP  (cytoplasm)
   Genes: G18KM-1088

113. RXN-14025 (RXN14025)
   H2O + UMP → uridine + phosphate  (cytoplasm)
   Genes: G18KM-806

114. UMPKINASERXN
   ATP + UMP ⇌ UDP + ADP  (cytoplasm)

115. RXN-9386 (RXN9386)
   tRNAgln + L-glutamate + H+ + ATP → L-glutamyl-tRNAGln + diphosphate + AMP  (cytoplasm)

116. 6.3.5.7-RXN (A6.3.5.7RXN)
   H2O + L-glutamine + L-glutamyl-tRNAGln + ATP → L-glutamate + ADP + H+ + L-glutaminyl-tRNAgln + phosphate  (cytoplasm)
   Genes: (G18KM-880) or (G18KM-879)

117. Protein_synthesis
   482 H2O + 22 L-glutamyl-tRNAGlu + 21 L-threonyl-tRNAthr + 21 glycyl-tRNAgly + 32 L-lysyl-tRNAlys + 21 L-seryl-tRNAser + 6 L-histidyl-tRNAhis + 826 ATP + 13 L-arginyl-tRNAarg + 17 L-glutaminyl-tRNAgln + 3 L-tryptophanyl-tRNAtrp + 29 L-leucyl-tRNAleu + 25 L-valyl-tRNAval + 14 L-prolyl-tRNApro + 15 L-phenylalanyl-tRNAphe + 22 L-isoleucyl-tRNAile + 10 L-tyrosyl-tRNAtyr + 27 L-alanyl-tRNAala + 18 L-aspartyl-tRNAasp + 20 L-asparaginyl-tRNAasn + 5 L-methionyl-tRNAmet + 3 L-cysteinyl-tRNAcys → 21 tRNAthr + 17 tRNAgln + 22 tRNAile + 29 tRNAleu + 826 ADP + 21 tRNAgly + 5 tRNAmet + 25 tRNAval + 13 tRNAarg + 826 H+ + 20 tRNAasn + 21 tRNAser + 10 tRNAtyr + 826 phosphate + 32 tRNAlys + 18 tRNAasp + 14 tRNApro + 27 tRNAala + 3 tRNAtrp + 22 tRNAGlu + 3 tRNAcys + 6 tRNAhis + 15 tRNAphe + PROT  (cytoplasm)

118. ALANINE--TRNA-LIGASE-RXN (ALANINETRNALIGASERXN)
   H+ + ATP + L-alanine + tRNAala → L-alanyl-tRNAala + diphosphate + AMP  (cytoplasm)
   Genes: (G18KM-1040) or (G18KM-855) or (G18KM-856)

119. ACP_synthesis
   199 H2O + 11 L-glutamyl-tRNAGlu + L-threonyl-tRNAthr + glycyl-tRNAgly + 11 L-lysyl-tRNAlys + 5 L-seryl-tRNAser + L-histidyl-tRNAhis + 199 ATP + 2 L-arginyl-tRNAarg + 4 L-glutaminyl-tRNAgln + 12 L-leucyl-tRNAleu + 5 L-valyl-tRNAval + L-prolyl-tRNApro + 5 L-phenylalanyl-tRNAphe + 8 L-isoleucyl-tRNAile + 4 L-alanyl-tRNAala + 6 L-aspartyl-tRNAasp + 3 L-asparaginyl-tRNAasn + 4 L-methionyl-tRNAmet → tRNAthr + 4 tRNAgln + 8 tRNAile + 12 tRNAleu + 199 ADP + tRNAgly + 4 tRNAmet + 5 tRNAval + 2 tRNAarg + 199 H+ + 3 tRNAasn + 5 tRNAser + 199 phosphate + 11 tRNAlys + 6 tRNAasp + tRNApro + 4 tRNAala + 11 tRNAGlu + tRNAhis + a holo-[acyl-carrier protein] + 5 tRNAphe  (cytoplasm)

120. 3.1.4.14-RXN (A3.1.4.14RXN)
   H2O + a holo-[acyl-carrier protein] → an apo-[acp] + 4'-phosphopantetheine  (cytoplasm)
   Genes: (G18KM-1210) or (G18KM-1209)

121. PANTEPADENYLYLTRAN-RXN (PANTEPADENYLYLTRANRXN)
   H+ + ATP + 4'-phosphopantetheine → dephospho-CoA + diphosphate  (cytoplasm)
   Genes: G18KM-1232

122. DEPHOSPHOCOAKIN-RXN (DEPHOSPHOCOAKINRXN)
   ATP + dephospho-CoA → ADP + H+ + CoA  (cytoplasm)
   Genes: G18KM-1344

123. HOLO-ACP-SYNTH-RXN (HOLOACPSYNTHRXN)
   CoA + an apo-[acp] → a holo-[acyl-carrier protein] + adenosine 3',5'-bisphosphate  (cytoplasm)

124. ACP_synthesis_gram
   0.10579 a holo-[acyl-carrier protein] ⇌ ACP_g  (cytoplasm)

125. ACP_degradation
   219 H2O + 146 ATP + a holo-[acyl-carrier protein] → 5 L-valine + 4 L-glutamine + glycine + 11 L-glutamate + L-histidine + 146 ADP + L-proline + 146 H+ + 6 L-aspartate + 5 L-serine + 3 L-asparagine + 4 L-methionine + L-threonine + 5 L-phenylalanine + 146 phosphate + 4 L-alanine + 2 L-arginine + 8 L-isoleucine + 11 L-lysine + 12 L-leucine  (cytoplasm)

126. ARGININE--TRNA-LIGASE-RXN (ARGININETRNALIGASERXN)
   tRNAarg + H+ + ATP + L-arginine → L-arginyl-tRNAarg + diphosphate + AMP  (cytoplasm)
   Genes: G18KM-862

127. AAbiomass_mol
   2793 L-valine + 294 L-glutamine + 9220 glycine + 18651 L-glutamate + 2422 L-histidine + 6837 L-proline + 1366 L-tyrosine + 9318 L-aspartate + 3202 L-serine + 54 L-asparagine + 67 L-cysteine + 100 L-methionine + 2489 L-threonine + 5122 L-phenylalanine + 9824 L-alanine + 3913 L-arginine + 1858 L-isoleucine + 1741 L-lysine + 1864 L-tryptophan + 21313 L-leucine → AAbiomass  (cytoplasm)

128. AAbiomass_gram
   8.82279e-05 AAbiomass ⇌ AAbiomass_g  (cytoplasm)

129. RXN-12460 (RXN12460)
   H2O + L-asparaginyl-tRNAasn ⇌ 2 H+ + tRNAasn + L-asparagine  (cytoplasm)
   Genes: G18KM-1037

130. ASPARAGINE--TRNA-LIGASE-RXN (ASPARAGINETRNALIGASERXN)
   H+ + tRNAasn + ATP + L-asparagine → diphosphate + AMP + L-asparaginyl-tRNAasn  (cytoplasm)
   Genes: (G18KM-1255) or (G18KM-1174)

131. GLUTAMINE--TRNA-LIGASE-RXN (GLUTAMINETRNALIGASERXN)
   L-glutamine + tRNAgln + H+ + ATP → L-glutaminyl-tRNAgln + diphosphate + AMP  (cytoplasm)
   Genes: G18KM-1100

132. GLURS-RXN (GLURSRXN)
   L-glutamate + H+ + ATP + tRNAGlu → L-glutamyl-tRNAGlu + diphosphate + AMP  (cytoplasm)
   Genes: G18KM-1100

133. GLYOHMETRANS-RXN (GLYOHMETRANSRXN)
   L-serine + tetrahydrofolate ⇌ H2O + glycine + 5,10-methylenetetrahydrofolate  (cytoplasm)
   Genes: G18KM-1017

134. GLYCINE--TRNA-LIGASE-RXN (GLYCINETRNALIGASERXN)
   glycine + tRNAgly + H+ + ATP → glycyl-tRNAgly + diphosphate + AMP  (cytoplasm)
   Genes: G18KM-911

135. HISTIDINE--TRNA-LIGASE-RXN (HISTIDINETRNALIGASERXN)
   L-histidine + H+ + ATP + tRNAhis → L-histidyl-tRNAhis + diphosphate + AMP  (cytoplasm)
   Genes: G18KM-1001

136. ISOLEUCINE--TRNA-LIGASE-RXN (ISOLEUCINETRNALIGASERXN)
   tRNAile + H+ + ATP + L-isoleucine → L-isoleucyl-tRNAile + diphosphate + AMP  (cytoplasm)
   Genes: G18KM-883

137. ASPARTATE--TRNA-LIGASE-RXN (ASPARTATETRNALIGASERXN)
   H+ + ATP + L-aspartate + tRNAasp → diphosphate + AMP + L-aspartyl-tRNAasp  (cytoplasm)
   Genes: G18KM-1000

138. LEUCINE--TRNA-LIGASE-RXN (LEUCINETRNALIGASERXN)
   tRNAleu + H+ + ATP + L-leucine → L-leucyl-tRNAleu + diphosphate + AMP  (cytoplasm)
   Genes: G18KM-821

139. LYSINE--TRNA-LIGASE-RXN (LYSINETRNALIGASERXN)
   H+ + ATP + tRNAlys + L-lysine → L-lysyl-tRNAlys + diphosphate + AMP  (cytoplasm)
   Genes: G18KM-1034

140. S-ADENMETSYN-RXN (SADENMETSYNRXN)
   H2O + ATP + L-methionine → phosphate + diphosphate + S-adenosyl-L-methionine  (cytoplasm)
   Genes: G18KM-1206

141. METHIONINE--TRNA-LIGASE-RXN (METHIONINETRNALIGASERXN)
   tRNAmet + H+ + ATP + L-methionine → diphosphate + AMP + L-methionyl-tRNAmet  (cytoplasm)
   Genes: G18KM-1169

142. PHENYLALANINE--TRNA-LIGASE-RXN (PHENYLALANINETRNALIGASERXN)
   H+ + ATP + L-phenylalanine + tRNAphe → L-phenylalanyl-tRNAphe + diphosphate + AMP  (cytoplasm)
   Genes: (G18KM-968) or (G18KM-969)

143. PROLINE--TRNA-LIGASE-RXN (PROLINETRNALIGASERXN)
   L-proline + H+ + ATP + tRNApro → L-prolyl-tRNApro + diphosphate + AMP  (cytoplasm)
   Genes: G18KM-1378

144. SERINE--TRNA-LIGASE-RXN (SERINETRNALIGASERXN)
   H+ + tRNAser + ATP + L-serine → L-seryl-tRNAser + diphosphate + AMP  (cytoplasm)
   Genes: G18KM-991

145. THREONINE--TRNA-LIGASE-RXN (THREONINETRNALIGASERXN)
   tRNAthr + H+ + ATP + L-threonine → L-threonyl-tRNAthr + diphosphate + AMP  (cytoplasm)
   Genes: (G18KM-1283) or (G18KM-764)

146. VALINE--TRNA-LIGASE-RXN (VALINETRNALIGASERXN)
   L-valine + tRNAval + H+ + ATP → L-valyl-tRNAval + diphosphate + AMP  (cytoplasm)
   Genes: G18KM-845

147. CYSTEINE--TRNA-LIGASE-RXN (CYSTEINETRNALIGASERXN)
   H+ + ATP + L-cysteine + tRNAcys → diphosphate + AMP + L-cysteinyl-tRNAcys  (cytoplasm)
   Genes: G18KM-815

148. Protein_synthesis_gram
   0.0263 PROT ⇌ PROT_g  (cytoplasm)

149. Protein_degradation
   1032 H2O + 688 ATP + PROT → 25 L-valine + 17 L-glutamine + 21 glycine + 22 L-glutamate + 6 L-histidine + 688 ADP + 14 L-proline + 10 L-tyrosine + 688 H+ + 18 L-aspartate + 21 L-serine + 20 L-asparagine + 3 L-cysteine + 5 L-methionine + 21 L-threonine + 15 L-phenylalanine + 688 phosphate + 27 L-alanine + 13 L-arginine + 22 L-isoleucine + 32 L-lysine + 3 L-tryptophan + 29 L-leucine  (cytoplasm)

150. TRYPTOPHAN--TRNA-LIGASE-RXN (TRYPTOPHANTRNALIGASERXN)
   H+ + ATP + tRNAtrp + L-tryptophan → L-tryptophanyl-tRNAtrp + diphosphate + AMP  (cytoplasm)
   Genes: G18KM-765

151. TYROSINE--TRNA-LIGASE-RXN (TYROSINETRNALIGASERXN)
   L-tyrosine + H+ + ATP + tRNAtyr → L-tyrosyl-tRNAtyr + diphosphate + AMP  (cytoplasm)
   Genes: G18KM-916

152. CDPREDUCT-RXN (CDPREDUCTRXN)
   a reduced thioredoxin + CDP → H2O + dCDP + an oxidized thioredoxin  (cytoplasm)
   Genes: G18KM-1018 and G18KM-1020

153. RXN18KM-8 (RXN18KM8)
   dCDP + phosphoenolpyruvate + H+ → dCTP + pyruvate  (cytoplasm)
   Genes: G18KM-1114

154. DCTP-PYROPHOSPHATASE-RXN (DCTPPYROPHOSPHATASERXN)
   H2O + dCTP → H+ + dCMP + diphosphate  (cytoplasm)
   Genes: G18KM-1142

155. RXN0-5292 (RXN05292)
   H2O + dCMP → 2'-deoxycytidine + phosphate  (cytoplasm)
   Genes: G18KM-806

156. DEOXYCYTIDINE-KINASE-RXN (DEOXYCYTIDINEKINASERXN)
   2'-deoxycytidine + ATP → ADP + H+ + dCMP  (cytoplasm)

157. RXN-7913 (RXN7913)
   ATP + dCMP ⇌ dCDP + ADP  (cytoplasm)
   Genes: G18KM-923

158. CYTIDEAM-RXN (CYTIDEAMRXN)
   H2O + 2'-deoxycytidine → ammonia + 2'-deoxyuridine  (cytoplasm)
   Genes: G18KM-1084

159. THIOREDOXIN-REDUCT-NADPH-RXN (THIOREDOXINREDUCTNADPHRXN)
   a reduced thioredoxin + NADP+ ⇌ H+ + NADPH + an oxidized thioredoxin  (cytoplasm)
   Genes: G18KM-1139

160. RXN-8631 (RXN8631)
   fructose-1-phosphate → dihydroxyacetone phosphate + D-glyceraldehyde  (cytoplasm)
   Genes: (G18KM-745) or (G18KM-864)

161. INORGPYROPHOSPHAT-RXN (INORGPYROPHOSPHATRXN)
   H2O + diphosphate → H+ + 2 phosphate  (cytoplasm)
   Genes: G18KM-779

162. 3PGAREARR-RXN (A3PGAREARRRXN)
   3-phospho-D-glycerate ⇌ 2-phospho-D-glycerate  (cytoplasm)
   Genes: G18KM-770

163. 2PGADEHYDRAT-RXN (A2PGADEHYDRATRXN)
   2-phospho-D-glycerate ⇌ H2O + phosphoenolpyruvate  (cytoplasm)
   Genes: G18KM-992

164. RXN18KM-10 (RXN18KM10)
   phosphoenolpyruvate + H+ + dTDP → dTTP + pyruvate  (cytoplasm)
   Genes: G18KM-1114

165. RXN18KM-7 (RXN18KM7)
   UDP + phosphoenolpyruvate + H+ → pyruvate + UTP  (cytoplasm)
   Genes: G18KM-1114

166. PEPDEPHOS-RXN (PEPDEPHOSRXN)
   ADP + phosphoenolpyruvate + H+ → ATP + pyruvate  (cytoplasm)
   Genes: G18KM-1114

167. RXN-14117 (RXN14117)
   phosphoenolpyruvate + H+ + GDP → GTP + pyruvate  (cytoplasm)
   Genes: G18KM-1114

168. ADENYL-KIN-RXN (ADENYLKINRXN)
   ATP + AMP → 2 ADP  (cytoplasm)
   Genes: G18KM-1066

169. DIHYDLIPOXN-RXN (DIHYDLIPOXNRXN)
   dihydrolipoamide + NAD+ ⇌ lipoamide + H+ + NADH  (cytoplasm)
   Genes: (G18KM-743) or (G18KM-1262)

170. OROTPDECARB-RXN (OROTPDECARBRXN)
   orotidine-5'-phosphate + H+ → UMP + CO2  (cytoplasm)
   Genes: G18KM-1198

171. GLYCEROL-KIN-RXN (GLYCEROLKINRXN)
   ATP + glycerol → sn-glycerol-3-phosphate + ADP + H+  (cytoplasm)
   Genes: G18KM-1353

172. RXN0-1132 (RXN01132)
   a [pyruvate dehydrogenase E2 protein] N6-dihydrolipoyl-L-lysine + NAD+ ⇌ a [pyruvate dehydrogenase E2 protein] N6-lipoyl-L-lysine + H+ + NADH  (cytoplasm)
   Genes: G18KM-1262

173. GDPREDUCT-RXN (GDPREDUCTRXN)
   a reduced thioredoxin + GDP → H2O + dGDP + an oxidized thioredoxin  (cytoplasm)
   Genes: G18KM-1018 and G18KM-1020

174. UDPREDUCT-RXN (UDPREDUCTRXN)
   UDP + a reduced thioredoxin → H2O + dUDP + an oxidized thioredoxin  (cytoplasm)
   Genes: G18KM-1018 and G18KM-1020

175. ADPREDUCT-RXN (ADPREDUCTRXN)
   ADP + a reduced thioredoxin → H2O + dADP + an oxidized thioredoxin  (cytoplasm)
   Genes: G18KM-1018 and G18KM-1020

176. PHOSPHATIDYL_CHOLINE_gram
   1.36608 PHOSPHATIDYL ⇌ PHOSPHATIDYL_CHOLINE_g  (cytoplasm)

177. G6P_gram
   1.36608 D-glucose-6-phosphate ⇌ Dglucose6phosphate_g  (cytoplasm)

178. DEOXYADENOSINEKINASERXN
   ATP + 2'-deoxyadenosine ⇌ ADP + H+ + dAMP  (cytoplasm)

179. DEOXYADENYLATE-KINASE-RXN (DEOXYADENYLATEKINASERXN)
   ATP + dAMP → ADP + dADP  (cytoplasm)
   Genes: G18KM-1066

180. ACYLCOASYNTHRXN
   ATP + CoA + LongChainFattyAcids ⇌ diphosphate + AMP + a long-chain acyl-CoA  (cytoplasm)

181. NADKINRXN
   ATP + NAD+ ⇌ ADP + H+ + NADP+  (cytoplasm)

182. NADHKINRXN
   ATP + NADH ⇌ ADP + H+ + NADPH  (cytoplasm)

183. THYMIDYLATE-5-PHOSPHATASE-RXN (THYMIDYLATE5PHOSPHATASERXN)
   H2O + dTMP → thymidine + phosphate  (cytoplasm)
   Genes: G18KM-806

184. THYKI-RXN (THYKIRXN)
   ATP + thymidine → ADP + H+ + dTMP  (cytoplasm)
   Genes: G18KM-784

185. DTMPKI-RXN (DTMPKIRXN)
   ATP + dTMP ⇌ ADP + dTDP  (cytoplasm)
   Genes: G18KM-983

186. GMKALT-RXN (GMKALTRXN)
   ATP + dGMP → ADP + dGDP  (cytoplasm)
   Genes: G18KM-1088

187. RXN-14142 (RXN14142)
   H2O + dGMP → phosphate + 2'-deoxyguanosine  (cytoplasm)
   Genes: G18KM-806

188. DEOXYGUANOSINEKINASERXN
   ATP + 2'-deoxyguanosine ⇌ ADP + H+ + dGMP  (cytoplasm)